A compound

Properties
Formula: C14H21NO
Exact mass: 219.1623
Mol weight: 219.32

This compound is Fabianine.
KEGG compound C09949

Cross-references
CAS: 6871-51-8
PubChem: 12135
ChEBI: 4962
KNApSAcK: C00001973
NIKKAJI: J8.852H
